Reaction: H(+) [side 1] + ADP [side 1] + N(1),N(12)-diacetylspermine [side 1] + phosphate [side 1] = ATP [side 1] + N(1),N(12)-diacetylspermine [side 2] + H2O [side 1]
Mass and charge balanced. Transport between compartments.
Compounds:
- H(+) (MNXM1; mnx:PROTON), H, charge 1, SMILES [H+]
- ADP (MNXM40333; chebi:456216), C10H12N5O10P2, charge -3, SMILES NC1=NC=NC2=C1N=CN2[C@@H]1O[C@H](COP(=O)([O-])OP(=O)([O-])[O-])[C@@H](O)[C@H]1O
- N(1),N(12)-diacetylspermine (MNXM4676; chebi:58550), C14H32N4O2, charge 2, SMILES CC(=O)NCCC[NH2+]CCCC[NH2+]CCCNC(C)=O
- phosphate (MNXM9; chebi:43474), HO4P, charge -2, SMILES [H]OP(=O)([O-])[O-]
- ATP (MNXM3; chebi:30616), C10H12N5O13P3, charge -4, SMILES NC1=NC=NC2=C1N=CN2[C@@H]1O[C@H](COP(=O)([O-])OP(=O)([O-])OP(=O)([O-])[O-])[C@@H](O)[C@H]1O
- H2O (WATER; mnx:WATER), H2O, charge 0, SMILES [H]O[H]

The same reaction in each source database:
- ModelSEED: H2O [inside] + ATP [inside] + N1,N12-Diacetylspermine [outside] = ADP [inside] + Phosphate [inside] + H+ [inside] + N1,N12-Diacetylspermine [inside]

Names: ATP phosphohydrolase (polyamine-importing); 3.6.3.31-RXN.ce.metaexp.CPD-11268_CPD-11268; polyamine-transporting ATPase
EC numbers: 3.6.3.31 (Transferred entry: 7.6.2.11)
Source identifiers: ModelSEED rxn18665
MetaNetX MNXR174974
